Pathway: tetrahydrofolate interconversion
Organism: Methanoculleus marisnigri (strain ATCC 35101 / DSM 1498 / JR1)

Class: One-carbon metabolism

Member: Bifunctional protein FolD, gene folD (Memar_1834), UniProt A3CWL0, EC 1.5.1.5, 3.5.4.9
  (6R)-5,10-methylene-5,6,7,8-tetrahydrofolate + NADP(+) = (6R)-5,10-methenyltetrahydrofolate + NADPH [RHEA:22812]
  (6R)-5,10-methenyltetrahydrofolate + H2O = (6R)-10-formyltetrahydrofolate + H(+) [RHEA:23700]
  Evidence for the pathway: by sequence model
